RSPO2: pathway-derived functional interactions
Reactome functional interaction network. Organism: Homo sapiens.

- RSPO2 acts on [catalysis, shared input] RPS27A, UBA52, UBB, UBC.
- RSPO2 is functionally linked, without direction, to [same complex, shared input] LGR4, LGR5, LGR6, RNF43, ZNRF3.